Rnf141 (MGI:MGI:1914400)
GO-CAM causal activity model. Organism: Mus musculus.

Annotated activities:
- Rnf141 acts causally upstream of or within regulation of DNA-templated transcription [direct assay: PMID 12804569]
Other statements:
- Rnf141 has no recorded location [no data found: GO_REF:0000015]